L-3-hydroxyacyl-CoA dehydrogenase (EC 1.1.1.35): catalytic mechanism

L-3-hydroxyacyl-CoA dehydrogenase reversibly catalyses the conversion of L-3-hydroxyacyl-CoA to the 3-ketoyl acid derivative by proton abstraction and concurrent oxidation by the NAD+ cofactor, the penultimate step in the beta-oxidation spiral, and involved in fatty acid metabolism.
Reference protein: Hydroxyacyl-coenzyme A dehydrogenase, mitochondrial, HADH (Q16836) of Homo sapiens (Human)
Reaction: (S)-3-hydroxyacyl-CoA(4-) (CHEBI:57318) + NAD(1-) (CHEBI:57540) => 3-oxoacyl-CoA(4-) (CHEBI:90726) + hydron (CHEBI:15378) + NADH(2-) (CHEBI:57945)

Catalytic residues:
- Asn220 (Asn208 in PDB 2hdh chain A): electrostatic stabiliser, hydrogen bond donor
- Ser149 (Ser137 in PDB 2hdh chain A, CATH 3.40.50.720): electrostatic stabiliser, hydrogen bond donor
- Glu182 (Glu170 in PDB 2hdh chain A, CATH 3.40.50.720): electrostatic stabiliser, hydrogen bond acceptor, increase basicity
- His170 (His158 in PDB 2hdh chain A, CATH 3.40.50.720): proton acceptor, proton donor

Mechanism proposal 1 (rating 3 of 3): The Glu-His diad, conserved across all functionally related enzymes, acts in concert to deprotonate the 3-OH of the substrate. The oxyanion intermediate collapses, eliminating a hydride to the C4 position of the NAD cofactor. A proton transfer step has been inferred to allow for active site regeneration.
Step 1. The Glu-His diad, conserved across all functionally related enzymes, acts in concert to deprotonate the 3-OH of the substrate. While an initial proton abstraction is shown, there is no direct evidence to suggest that a concerted mechanism, or a hydride transfer followed by proton abstraction do not occur [PMID:10231530].
Step 2. The oxyanion intermediate collapses, eliminating a hydride to the C4 position of the NAD cofactor.
Step 3. A proton transfer step has been inferred to allow for active site regeneration.
Chemical components: inferred reaction step, native state of enzyme regenerated, hydride transfer, native state of cofactor is not regenerated, intermediate collapse, cofactor used, overall reactant used, intermediate formation, proton transfer
References: Biochemical Characterization and Crystal Structure Determination of Human Heart Short Chainl-3-Hydroxyacyl-CoA Dehydrogenase Provide Insights into Catalytic Mechanism† (PMID:10231530); Glutamate 170 of Human L-3-Hydroxyacyl-CoA Dehydrogenase Is Required for Proper Orientation of the Catalytic Histidine and Structural Integrity of the Enzyme (PMID:11451959)
